Possible Homo sapiens genes, matched automatically to the figure's text: TLR2, TIRAP, MYD88, TRAF6, CCL2, TNF
Possible Mus musculus genes, matched automatically to the figure's text: Tlr2, Tirap, Myd88, Traf6, Ccl2, Tnf

Caption: Putative pathway for the inhibitory effect of osthole on the TLR-2 signaling pathway. The interplay between TLR2-mediated signaling and induction of expression of secreted cytokines, chemokines and proteins during stimulation with histamine and LPS in 3D skin model. Created with BioRender.com.
Paper: Osthole Inhibits Expression of Genes Associated with Toll-like Receptor 2 Signaling Pathway in an Organotypic 3D Skin Model of Human Epidermis with Atopic Dermatitis. Natalia Karolina Kordulewska, et al. Cells. 2022 Jan;11(1):88. PMC8750192, F8
Pathway figure: Osthole Inhibits Expression of Genes Associated with Toll-like Receptor 2 Signaling Pathway in an Organotypic 3D Skin Model of Human Epidermis with Atopic Dermatitis
